Targeting epithelial-mesenchymal transition and cancer stem cells for chemoresistant ovarian cancer
Targeting epithelial-mesenchymal transition and cancer stem cells for chemoresistant ovarian cancer. Junli Deng, et al. Oncotarget. 2016 Aug 23;7(34):55771-55788. PMC5342453, Figure 3

Ovarian cancer stem cells (OCSC) can be enriched after chemotherapy. The OCSCs may be related with several mechanisms including cell cycle arrest, increased DNA protection and repair enzyme system, inherent epigenetic aberration, the activation of some cell signaling pathways related to cell survival, inactivation of some cell signaling pathway correlated with cell death, as well as the high ATP binding cassette drug transporter system. These mechanisms contribute to ovarian cancer invasion, metastasis, recurrence and chemoresistance. EMT: epithelial mesenchymal transition.
